Organophosphates
Mus musculus, Comparative Toxicogenomics Database, MeSH D010755

Organophosphates results in decreased activity of protein:
- Ache, Pnpla6 (PMID 26970094)
